Pathway figure: Molecular mechanisms of SNRPG-mediated p53 targeting of TMZ-induced glioblastoma multiforme (GBM) growth inhibition
Paper: Downregulation of SNRPG induces cell cycle arrest and sensitizes human glioblastoma cells to temozolomide by targeting Myc through a p53-dependent signaling pathway. Yulong Lan, et al. Cancer Biol Med. 2020 Feb 15;17(1):112-131. PMC7142844, Figure 8
Candidate Homo sapiens genes, from OCR of the figure and alias matching: MLH1, SNRPG, MGMT, CDK2, CCNB1

Caption: Schematic diagram of the molecular mechanisms of SNRPG-mediated p53 targeting of TMZ-induced glioblastoma multiforme (GBM) growth inhibition. The SNRPG-mediated inhibitory effect on glioma cells might have been due to the direct suppression of Myc as well as p53 and the ensuing modification of their downstream molecules including p21, CDK2, CCNB1, and cdc2, possibly promoting apoptosis and cell cycle arrest by interacting directly or indirectly with related proteins. Specifically, SNRPG suppression promoted the cytosolic translocalization of Myc, as well as the nuclear translocalization of p53. Furthermore, knockdown of SNRPG in GBM cells promoted the inhibitory effect of TMZ on cell proliferation by targeting Myc through the p53 signaling pathway, suggesting its regulatory effect on TMZ sensitivity. Besides, SNRPG decreased the protein expression of the mismatch repair (MMR) protein MLH1 and increased MGMT methylation, which could all be well-established mechanisms of TMZ resistance. These findings could indicate that SNRPG-driven systemic Myc-regulated p53 activation and sensitization of GBM cells to TMZ are highly promising strategies for treating glioma.
